Pathway or functional system: FoF1-type ATP synthase
Organism: Bacteria and Archaea
Source: COG database 2024

Orthologous groups:
- AtpD: FoF1-type ATP synthase, beta subunit (COG0055; category energy production and conversion; PDB 3OAA)
- AtpA: FoF1-type ATP synthase, alpha subunit (COG0056; category energy production and conversion; PDB 3OAA)
- AtpG: FoF1-type ATP synthase, gamma subunit (COG0224; category energy production and conversion; PMID 15326535; PDB 3OAA)
- AtpC: FoF1-type ATP synthase, epsilon subunit (COG0355; category energy production and conversion; PMID 29149348, 30304218; PDB 3OAA)
- AtpB: FoF1-type ATP synthase, membrane subunit a (COG0356; category energy production and conversion; PMID 22931285; PDB 1C17_M)
- AtpE: FoF1-type ATP synthase, membrane subunit c/Archaeal/vacuolar-type H+-ATPase, subunit K (COG0636; category energy production and conversion; PDB 1C17)
- AtpF: FoF1-type ATP synthase, membrane subunit b or b' (COG0711; category energy production and conversion; PDB 1B9U)
- AtpH: FoF1-type ATP synthase, delta subunit (COG0712; category energy production and conversion; PDB 1ABV)
- AtpI: FoF1-type ATP synthase accessory protein AtpI (COG3312; category energy production and conversion; PMID 18083842, 23123906)
- AtpZ: FoF1-type ATP synthase AtpZ/Atp1/AtpQ subunit, putative Ca2+/Mg2+ transporter (COG5336; category energy production and conversion; PMID 12917488, 23123906)
- Atp1: FoF1-type ATP synthase subunit Atp1, cyanobacterial family (COG5756; category energy production and conversion)
- AtpR: Na+-translocating membrane ATPase (N-ATPase) assembly subunit AtpR (COG5757; category energy production and conversion; PMID 20472544)
